MNXR121836: 2',4,4',6'-tetrahydroxychalcone:oxygen oxidoreductase

Reaction: Coreopsin + O2 = aureusidin 6-O-beta-glucoside + H2O
Mass and charge balanced.
EC numbers: 1.21.3.6 (aureusidin synthase)

The same reaction in each source database:
- MetaCyc RXN-6242 (2',4,4',6'-tetrahydroxychalcone:oxygen oxidoreductase): butein 4'-beta-D-glucoside + dioxygen => aureusidin 6-O-glucoside + H2O
- ModelSEED rxn48192 (2',4,4',6'-tetrahydroxychalcone:oxygen oxidoreductase): O2 + butein 4'-glucoside = H2O + Aureusidin 6-O-glucoside
